Pathway: polypeptide chain elongation
Organism: Streptomyces griseus subsp. griseus (strain JCM 4626 / CBS 651.72 / NBRC 13350 / KCC S-0626 / ISP 5235)

Class: Protein biosynthesis

Member: Elongation factor P, gene efp (SGR_6043), UniProt B1W455
  Location: Cytoplasm
  Function: Involved in peptide bond synthesis. Stimulates efficient translation and peptide-bond synthesis on native or reconstituted 70S ribosomes in vitro. Probably functions indirectly by altering the affinity of the ribosome for aminoacyl-tRNA, thus increasing their reactivity as acceptors for peptidyl transferase.
  Evidence for the pathway: by sequence model
